# PTCH1
Organism: Homo sapiens

Complexes listed under this subunit:
1. PTCH1 x3 [PDB; PDB:6rvc]
2. DHH, PTCH1 [KEGG-MEDICUS]
3. PTCH1, IHH [KEGG-MEDICUS]
4. PTCH1_SMO: PTCH1, SMO [CellChatDB]
5. CDON/BOC/PTCH1: PTCH1, CDON, BOC [SIGNOR]
6. PTCH_BOC_transmembrane_receptor: PTCH1, BOC [CellPhoneDB]
7. PTCH_CDON_transmembrane_receptor: PTCH1, CDON [CellPhoneDB]
8. PTCH_GAS1_transmembrane_receptor: GAS1, PTCH1 [CellPhoneDB]
9. PTCH1 x2, SHH [KEGG-MEDICUS, PDB; PDB:6n7k, PDB:6n7h, PDB:6e1h, PDB:6n7g, PDB:6dmy, PDB:6rvd, PDB:6oev]